Pathway: L-arginine biosynthesis
Organism: Neisseria subflava

Class: Amino-acid biosynthesis

Sub-pathway: L-arginine from L-ornithine and carbamoyl phosphate
Step 1 of 3: Ornithine carbamoyltransferase, gene argF, UniProt O86415, EC 2.1.3.3
  carbamoyl phosphate + L-ornithine = L-citrulline + phosphate + H(+) [RHEA:19513]
  Location: Cytoplasm
